A compound

Properties
  Formula: C12H18N2O12
  Exact mass: 382.0860
  Mol weight: 382.28

The compound described above: Cibarian
KEGG compound C08473
Also called: beta-D-Glucopyranose, 1,6-bis(3-nitropropanoate)

Cross-references
  CAS: 39797-90-5
  PubChem: 10666
  KNApSAcK: C00001531
  NIKKAJI: J585.943C
